SynGO synapse annotation of Carmil3
Organism: Mus musculus
Type: Gene Ontology causal activity model
Rationale: Figure 4: "Compared to negative control hippocampal neurons, CARMIL3 localized as discrete puncta within dendritic shafts, filopodia, and spines.". Experimental description: M&M: "Lox-stop-Lox-Cas9-P2A-GFP (Cas9 KI) mice (Jax# 026175) and C57BL/6J (WT) mice (Jax# 000664) were purchased from Jackson laboratory. CMV-Cre mice were previously published" tag used to image CARMIL3 was against the endogenous protein
Gene products: Carmil3

Annotated activities:
1. activity of Carmil3 [PMID 30674877]
   occurs in: postsynapse (part of hippocampal formation) [PMID 30674877]